Automatic matches of the figure's words to Homo sapiens gene names (unchecked): MTOR, APC, GRB2, BRAF, CTNNB1
Automatic matches of the figure's words to Mus musculus gene names (unchecked): Mtor, ras, Apc, Grb2, Braf, Ctnnb1

Caption: Actionable drugs in proliferation pathway that have been evaluated in BRAFmut CRC
Paper: BRAF-directed Therapy in Metastatic Colorectal Cancer. Krittiya Korphaisarn, et al. Cancer J. ;22(3):175-178. PMC4922502, F2
Pathway figure: Actionable drugs in proliferation pathway that have been evaluated in BRAFmut CRC
